transcription factor AP-2, invertebrate
KEGG ortholog K09180
Symbol: TFAP2N

[Functional classification]
  KEGG Orthology (KO) > Brite Hierarchies > Protein families: genetic information processing > Transcription factors
  Transcription factors > Eukaryotic type > Other basic domains > AP-2 (bHSH)

[Genes in model organisms]
  Drosophila melanogaster (fruit fly): TfAP-2
  Caenorhabditis elegans (nematode): aptf-1
